Curated chemical-gene interactions, Comparative Toxicogenomics Database
Organism: organism not stated

The compound affects the activity of protein:
- CASP3 (PMID 18066107)

Compound: magnesium tanshinoate B (MeSH C420242)
